Hydroxymethylphosphonate <=> Formylphosphonate
KEGG reaction R08865

Equation:
Hydroxymethylphosphonate <=> Formylphosphonate

Compounds:
Hydroxymethylphosphonate (C06455, CH5O4P)
Formylphosphonate (C17943, CH3O4P)

Substrate-product pairs:
Hydroxymethylphosphonate / Formylphosphonate (RC02372)

Pathways:
Phosphonate and phosphinate metabolism (map00440)
Biosynthesis of secondary metabolites (map01110)

Orthologs:
D-3-phosphoglycerate dehydrogenase (phpE, K12906)

Comment:
putative D-3-phosphoglycerate dehydrogenase
incomplete reaction (unidentified acceptor, possibly NAD+)
